Pathway figure: Dual-stream model and imagery domains: The dual-stream model of visual processing, highlighting the dorsal “where” pathway and the ventral “what” pathway along with the associated imagery domains
Paper: Neuroradiological Insights into Visual Mental Imagery: Structural and Functional Imaging of Ventral and Dorsal Streams. Saleha Redžepi, et al. Brain Sci. 2026 Apr;16(4). PMC13115203, F1

Caption: Dual-stream model and imagery domains: The dual-stream model of visual processing, highlighting the dorsal “where” pathway and the ventral “what” pathway along with the associated imagery domains. Adapted from OpenStax, Anatomy and Physiology, licensed under CC BY 4.0; attribution to OpenStax (Rice University). Available online: https://oerpub.github.io/epubjs-demo-book/content/m46557.xhtml (accessed on 20 February 2026). Symbols/icons indicate example task content: the cube and arrow (with X) denote spatial transformation, whereas the apple/house icons denote object-based imagery
